MNXR143397: Stearoyl-lipoteichoic acid synthesis (n=24), linked, glucose substituted

Reaction: 24 UDP + Stearoyllipoteichoic acid (n=24) = 24 UDP-alpha-D-glucose + Stearoyllipoteichoic acid (n=24)
Not balanced or not checked.
Compounds:
- UDP (MNXM1102128; chebi:58223), C9H11N2O12P2, charge -3, SMILES O=C1C=CN([C@@H]2O[C@H](COP(=O)([O-])OP(=O)([O-])[O-])[C@@H](O)[C@H]2O)C(=O)N1
- Stearoyllipoteichoic acid (n=24) (MNXM149198; biggM:stearluc24)
- UDP-alpha-D-glucose (MNXM1364019; chebi:58885), C15H22N2O17P2, charge -2, SMILES O=C1C=CN([C@@H]2O[C@H](COP(=O)([O-])OP(=O)([O-])O[C@H]3O[C@H](CO)[C@@H](O)[C@H](O)[C@H]3O)[C@@H](O)[C@H]2O)C(=O)N1
- Stearoyllipoteichoic acid (n=24) (MNXM149199; biggM:stearnsu24)

The same reaction in each source database:
- BiGG SLTAS (Stearoyl-lipoteichoic acid synthesis (n=24), linked, glucose substituted): 24 UDP C9H11N2O12P2 + Stearoyllipoteichoic acid (n=24) = 24 UDPglucose + Stearoyllipoteichoic acid (n=24)
